Text mining of the figure suggests these Homo sapiens genes: INSIG1, SOX4, RHOU, MAF, ANPEP, JAG1, ANTXR2, EFS, SFN, PDZRN3

Caption: Knowledge-based pathway analysis (Genomatix BiblioSphere Software) indicating the network of high BMI-associated genes. The displayed network is constructed from 53 input genes. Connection lines are drawn as a result of co-citation of two genes within one sentence. Green or partially green connection lines indicate a transcription factor matrix match in the promoter of the gene connected by the green line. Orange or yellow indicates up-regulated, shades of blue mark down-regulated genes in the T/N data sets. Major biochemical pathways are highlighted with pink color.
Paper: Prostate cancer gene expression signature of patients with high body mass index. Shashwat Sharad, et al. Prostate Cancer Prostatic Dis. 2011 Mar;14(1):22-29. PMC3059752, F3
Pathway figure: Knowledge-based pathway analysis (Genomatix BiblioSphere Software) indicating the network of high BMI-associated genes
